Caption: Schematic model: mitochondrial fatty acid β-oxidation inhibition activates the mTORC1 pathway by promoting glucose catabolism and subsequent Gcn5-dependent Raptor acetylation. Ac, acetyl; Gcn5, general control nondepressible 5; mTORC1, mechanistic target of rapamycin complex 1; TCA, tricarboxylic acid.
Paper: Inhibition of mitochondrial fatty acid β-oxidation activates mTORC1 pathway and protein synthesis via Gcn5-dependent acetylation of Raptor in zebrafish. Wen-Hao Zhou, et al. J Biol Chem. 2023 Oct;299(10):105220. PMC10540046, F7
Pathway figure: Inhibition of mitochondrial fatty acid Beta-oxidation activates mTORC1 pathway and protein synthesis via Gcn5-dependent acetylation of Raptor in zebrafish
